Organism: Mus musculus
Source: miRTarBase
Content: experimentally tested microRNA to target interactions; genes are those of the organism named

Repressed targets with strong evidence (2):
- Lpl (lipoprotein lipase): Luciferase reporter assay, qRT-PCR, Western blot; PMID 21986524
- Slc17a6 (solute carrier family 17 (sodium-dependent inorganic phosphate cotransporter), member 6): Luciferase reporter assay, Microarray, qRT-PCR, Western blot; PMID 26421062

Weak evidence from HITS-CLIP, PMID 23142080 (5):
Fam168b, Ing3, Ppara, Zc3h11a, Sh3rf2

Weak evidence from HITS-CLIP, PMID 23597149 (3):
Mup13 Mup7 Runx1t1

Weak evidence from HITS-CLIP, PMID 25083871 (2):
Myl6b, Tjp3

microRNA: mmu-miR-467b-5p
